Pathway figure: Tryptophan-kynurenine pathway and major functional consequences in the context of GBM growth
Paper: Glioblastoma: a prognostic value of AMT-PET?. Rolf Bjerkvig, et al. Neuro Oncol. 2019 Feb;21(2):146-147. PMC6374752, Fig. 1
Automatic matches of the figure's words to Homo sapiens gene names (unchecked): IDO1, IDO2, ACMSD

Caption: The tryptophan-kynurenine pathway and major functional consequences in the context of GBM growth. It should be emphasized that this pathway may regulate, through inflammatory reactions, also other pro-oncogenic factors such as transforming growth factor ß and signal transducer and activator of transcription signaling (not described here).
